arginine degradation III (arginine decarboxylase/agmatinase pathway)

Organism: Mus musculus
Source: MouseCyc (gene list; steps from MetaCyc)

Reactions in order:
1. L-arginine + H+ => agmatine + CO2 (EC 4.1.1.19; ARGDECARBOX-RXN; location: periplasm (sensu Gram-negative Bacteria), cytosol)
2. agmatine + H2O => putrescine + urea (EC 3.5.3.11; AGMATIN-RXN)

Genes (1): Agmat

Identifier: PWY0-823
Pathway class: L-arginine Degradation
Part of: superpathway of L-arginine, putrescine, and 4-aminobutanoate degradation; superpathway of putrescine biosynthesis
Linked pathways: putrescine -> putrescine degradation I
Expected taxonomic range: Bacteria
